Lactose degradation in Streptococcus pyogenes serotype M4 (strain MGAS10750)

Class: Carbohydrate metabolism

Sub-pathway: D-galactose 6-phosphate and beta-D-glucose from lactose 6-phosphate
Step 1 of 1: 6-phospho-beta-galactosidase, gene lacG (MGAS10750_Spy1729), UniProt Q1J4Q7, EC 3.2.1.85
  a 6-phospho-beta-D-galactoside + H2O = D-galactose 6-phosphate + an alcohol [RHEA:24568]
  Evidence for the pathway: by sequence model
